# glutamate--glyoxylate aminotransferase
KEGG ortholog K14272
Symbol: GGAT
EC: 2.6.1.4, 2.6.1.2, 2.6.1.44

## Reactions catalysed
  L-Alanine + 2-Oxoglutarate <=> Pyruvate + L-Glutamate (R00258)
  L-Alanine + Glyoxylate <=> Pyruvate + Glycine (R00369)
  Glycine + 2-Oxoglutarate <=> Glyoxylate + L-Glutamate (R00372)

## Pathways
  Arginine biosynthesis (map00220)
  Alanine, aspartate and glutamate metabolism (map00250)
  Glycine, serine and threonine metabolism (map00260)
  Glyoxylate and dicarboxylate metabolism (map00630)
  Carbon fixation in photosynthetic organisms (map00710)
  Metabolic pathways (map01100)
  Biosynthesis of secondary metabolites (map01110)
  Microbial metabolism in diverse environments (map01120)
  Carbon metabolism (map01200)
  2-Oxocarboxylic acid metabolism (map01210)
  Biosynthesis of amino acids (map01230)

## Modules
  C4-dicarboxylic acid cycle, NAD - malic enzyme type (M00171)
  Photorespiration (M00532)

## Functional classification
  KEGG Orthology (KO) > Brite Hierarchies > Protein families: metabolism > Amino acid related enzymes
  Enzymes > 2. Transferases > 2.6  Transferring nitrogenous groups > 2.6.1  Transaminases > 2.6.1.2  alanine transaminase
  Enzymes > 2. Transferases > 2.6  Transferring nitrogenous groups > 2.6.1  Transaminases > 2.6.1.4  glycine transaminase
  Enzymes > 2. Transferases > 2.6  Transferring nitrogenous groups > 2.6.1  Transaminases > 2.6.1.44  alanine---glyoxylate transaminase
  Amino acid related enzymes > Aminotransferase (transaminase) > Class I

## Genes in model organisms
  Arabidopsis thaliana (thale cress): GGT1, AOAT2
  Oryza sativa japonica (Japanese rice): 4342210

## Cross-references
  GO: 0047958 0004021 0008453

## References
  Takada Y and Noguchi T. Characteristics of alanine: glyoxylate aminotransferase from Saccharomyces cerevisiae, a regulatory enzyme in the glyoxylate pathway of glycine and serine biosynthesis from tricarboxylic acid-cycle intermediates. Biochem J 231:157-63 (1985) PMID:3933486
  Foyer CH et al. Photorespiratory metabolism: genes, mutants, energetics, and redox signaling. Annu Rev Plant Biol 60:455-84 (2009) doi:10.1146/annurev.arplant.043008.091948
  Liepman AH and Olsen LJ. Alanine aminotransferase homologs catalyze the glutamate:glyoxylate aminotransferase reaction in peroxisomes of Arabidopsis. Plant Physiol 131:215-27 (2003) doi:10.1104/pp.011460
